Organism: Streptomyces coelicolor (strain ATCC BAA-471 / A3(2) / M145)

Sub-pathway: L-seryl-tRNA(Sec) from L-serine and tRNA(Sec)
Step 1 of 1: Serine--tRNA ligase, gene serS (SCO3961), UniProt Q9ZBX1, EC 6.1.1.11
  tRNA(Ser) + L-serine + ATP = L-seryl-tRNA(Ser) + AMP + diphosphate + H(+) [RHEA:12292]
  tRNA(Sec) + L-serine + ATP = L-seryl-tRNA(Sec) + AMP + diphosphate + H(+) [RHEA:42580]
  Location: Cytoplasm
  Evidence for the pathway: by sequence model

Pathway: selenocysteinyl-tRNA(Sec) biosynthesis (aminoacyl-trna biosynthesis) in Streptomyces coelicolor (strain ATCC BAA-471 / A3(2) / M145).
